Curculigo rhizome
KEGG drug D09194

## Properties
* Source: Curculigo orchioides

## Classification
* Risk category of Japanese OTC drugs > Second-class OTC drugs > Crude drugs > Curculigo rhizome
* Risk category of Japanese OTC drugs > Third-class OTC drugs > Crude drugs > Curculigo rhizome
* Crude drugs > Monocot plants > Hypoxidaceae (curculigo family)

## Comment
* Hypoxidaceae (curculigo family) Curculigo rhizome

## Cross-references
* PubChem: 96025874
